SO3277 regulon
Shewanella sp MR-4, RegPrecise 3

Biological process: Multidrug resistance
Regulator family: TetR
Regulator locus tag: Shewmr4_1247
Regulog: SO3277 - Shewanellaceae
Regulator type: Transcription factor
Regulation mode: repressor
Size: 3 genes in 2 operons
Method: comparative genomics reconstruction; positions are relative to the first gene's start codon

Regulated operons:
Operon SO3278-SO3279
  Sites: AATAGACTAGACAGTCTAGT at -87 (score 6.7); ACTAGACTAGCAAGTCTAGT at -59 (score 6.5)
  SO3278 (Shewmr4_1246): RND family efflux transporter MFP subunit
  SO3279 (Shewmr4_1245): acriflavine/multidrug efflux protein, AcrB/AcrD/AcrF family
Operon SO3277
  Sites: ACTAGACTTGCTAGTCTAGT at -97 (score 6.5); ACTAGACTGTCTAGTCTATT at -69 (score 6.7)
  SO3277 (Shewmr4_1247): Transcriptional regulator, TetR family
